González-Domenech2012_MetabolicNetwork_iCG230 (BioModels MODEL1110130001): Nucleotide Salvage Pathway
Organism: Blattabacterium cuenoti
69 reactions and 17 genes.

- ATP_C10H12N5O13P3 + Thymidine_C10H14N2O5 -> ADP_C10H12N5O10P2 + dTMP_C10H13N2O8P + H+_H in the cytosol. thymidine kinase (ATP:thymidine) (EC 2.7.1.21), no gene assigned.
- AMP_C10H12N5O7P + ATP_C10H12N5O13P3 <-> 2 ADP_C10H12N5O10P2 in the cytosol. adenylate kinase (EC 2.7.4.3), encoded by BPLAN_420. PMID 19880743.
- AMP_C10H12N5O7P + GTP_C10H12N5O14P3 <-> ADP_C10H12N5O10P2 + GDP_C10H12N5O11P2 in the cytosol. adentylate kinase (GTP) (EC 2.7.4.10, 2.7.4.4), encoded by BPLAN_420. PMID 19880743.
- AMP_C10H12N5O7P + ITP_C10H11N4O14P3 <-> ADP_C10H12N5O10P2 + IDP_C10H11N4O11P2 in the cytosol. adentylate kinase (ITP), encoded by BPLAN_420. PMID 19880743.
- Adenosine_C10H13N5O4 + ATP_C10H12N5O13P3 <-> ADP_C10H12N5O10P2 + AMP_C10H12N5O7P + H+_H in the cytosol. adenosine kinase (EC 2.7.1.20), encoded by BPLAN_420. PMID 19880743.
- ATP_C10H12N5O13P3 + CMP_C9H12N3O8P <-> ADP_C10H12N5O10P2 + CDP_C9H12N3O11P2 in the cytosol. cytidylate kinase (CMP) (EC 2.7.4.14), encoded by BPLAN_575. PMID 19880743.
- ATP_C10H12N5O13P3 + dCMP_C9H12N3O7P <-> ADP_C10H12N5O10P2 + dCDP_C9H12N3O10P2 in the cytosol. cytidylate kinase (dCMP) (EC 2.7.4.14), encoded by BPLAN_575. PMID 19880743.
- ATP_C10H12N5O13P3 + dAMP_C10H12N5O6P <-> ADP_C10H12N5O10P2 + dADP_C10H12N5O9P2 in the cytosol. deoxyadenylate kinase (EC 2.7.4.11), encoded by BPLAN_420. PMID 19880743.
- ATP_C10H12N5O13P3 + dGMP_C10H12N5O7P <-> ADP_C10H12N5O10P2 + dGDP_C10H12N5O10P2 in the cytosol. deoxyguanylate kinase (dGMP:ATP) (EC 2.7.4.8), encoded by BPLAN_343. PMID 19880743.
- ATP_C10H12N5O13P3 + dTMP_C10H13N2O8P <-> ADP_C10H12N5O10P2 + dTDP_C10H13N2O11P2 in the cytosol. dTMP kinase (EC 2.7.4.9), no gene assigned.
- ATP_C10H12N5O13P3 + GMP_C10H12N5O8P <-> ADP_C10H12N5O10P2 + GDP_C10H12N5O11P2 in the cytosol. guanylate kinase (GMP:ATP) (EC 2.7.4.8), encoded by BPLAN_343. PMID 19880743.
- ATP_C10H12N5O13P3 + GDP_C10H12N5O11P2 <-> ADP_C10H12N5O10P2 + GTP_C10H12N5O14P3 in the cytosol. nucleoside-diphosphate kinase (ATP:GDP) (EC 2.7.4.6), encoded by BPLAN_187. PMID 19880743.
- ATP_C10H12N5O13P3 + UDP_C9H11N2O12P2 <-> ADP_C10H12N5O10P2 + UTP_C9H11N2O15P3 in the cytosol. nucleoside-diphosphate kinase (ATP:UDP) (EC 2.7.4.6), encoded by BPLAN_187. PMID 19880743.
- ATP_C10H12N5O13P3 + CDP_C9H12N3O11P2 <-> ADP_C10H12N5O10P2 + CTP_C9H12N3O14P3 in the cytosol. nucleoside-diphosphate kinase (ATP:CDP) (EC 2.7.4.6), encoded by BPLAN_187. PMID 19880743.
- ATP_C10H12N5O13P3 + dTDP_C10H13N2O11P2 <-> ADP_C10H12N5O10P2 + dTTP_C10H13N2O14P3 in the cytosol. nucleoside-diphosphate kinase (ATP:dTDP) (EC 2.7.4.6), encoded by BPLAN_187. PMID 19880743.
- ATP_C10H12N5O13P3 + dGDP_C10H12N5O10P2 <-> ADP_C10H12N5O10P2 + dGTP_C10H12N5O13P3 in the cytosol. nucleoside-diphosphate kinase (ATP:dGDP) (EC 2.7.4.6), encoded by BPLAN_187. PMID 19880743.
- ATP_C10H12N5O13P3 + dUDP_C9H11N2O11P2 <-> ADP_C10H12N5O10P2 + dUTP_C9H11N2O14P3 in the cytosol. nucleoside-diphosphate kinase (ATP:dUDP) (EC 2.7.4.6), encoded by BPLAN_187. PMID 19880743.
- ATP_C10H12N5O13P3 + dCDP_C9H12N3O10P2 <-> ADP_C10H12N5O10P2 + dCTP_C9H12N3O13P3 in the cytosol. nucleoside-diphosphate kinase (ATP:dCDP) (EC 2.7.4.6), encoded by BPLAN_187. PMID 19880743.
- ATP_C10H12N5O13P3 + dADP_C10H12N5O9P2 <-> ADP_C10H12N5O10P2 + dATP_C10H12N5O12P3 in the cytosol. nucleoside-diphosphate kinase (ATP:dADP) (EC 2.7.4.6), encoded by BPLAN_187. PMID 19880743.
- ATP_C10H12N5O13P3 + IDP_C10H11N4O11P2 <-> ADP_C10H12N5O10P2 + ITP_C10H11N4O14P3 in the cytosol. nucleoside-diphosphate kinase (ATP:IDP) (EC 2.7.4.6), encoded by BPLAN_187. PMID 19880743.
- ADP_C10H12N5O10P2 + Reduced thioredoxin_XH2 -> dADP_C10H12N5O9P2 + H2O_H2O + Oxidized thioredoxin_X in the cytosol. ribonucleoside-diphosphate reductase (ADP) (EC 1.17.4.1), encoded by BPLAN_330 and BPLAN_p004. PMID 19880743.
- Adenosine_C10H13N5O4 + H+_H + H2O_H2O -> Inosine_C10H12N4O5 + Ammonium_H4N in the cytosol. Adenosine deaminase (EC 3.5.4.4), no gene assigned.
- Inosine_C10H12N4O5 + Phosphate_HO4P <-> Hypoxanthine_C5H4N4O + alpha-D-Ribose 1-phosphate_C5H9O8P in the cytosol. purine-nucleoside phosphorylase (Inosine) (EC 2.4.2.1), encoded by BPLAN_265. PMID 19880743.
- Deoxyinosine_C10H12N4O4 + Phosphate_HO4P <-> 2-Deoxy-D-ribose 1-phosphate_C5H9O7P + Hypoxanthine_C5H4N4O in the cytosol. purine-nucleoside phosphorylase (Deoxyinosine) (EC 2.4.2.1), encoded by BPLAN_265. PMID 19880743.
- Deoxyuridine_C9H12N2O5 + Phosphate_HO4P <-> 2-Deoxy-D-ribose 1-phosphate_C5H9O7P + Uracil_C4H4N2O2 in the cytosol. deoxyuridine phosphorylase (EC 2.4.2.1, 2.4.2.2, 2.4.2.3), encoded by BPLAN_265. PMID 19880743.
- Deoxyadenosine_C10H13N5O3 + Phosphate_HO4P <-> 2-Deoxy-D-ribose 1-phosphate_C5H9O7P + Adenine_C5H5N5 in the cytosol. purine-nucleoside phosphorylase (Deoxyadenosine) (EC 2.4.2.1), encoded by BPLAN_265. PMID 19880743.
- Deoxyguanosine_C10H13N5O4 + Phosphate_HO4P <-> 2-Deoxy-D-ribose 1-phosphate_C5H9O7P + Guanine_C5H5N5O in the cytosol. purine-nucleoside phosphorylase (Deoxyguanosine) (EC 2.4.2.1), encoded by BPLAN_265. PMID 19880743.
- Phosphate_HO4P + Thymidine_C10H14N2O5 <-> 2-Deoxy-D-ribose 1-phosphate_C5H9O7P + Thymine_C5H6N2O2 in the cytosol. thymidine phosphorylase (EC 2.4.2.4), no gene assigned.
- Guanine_C5H5N5O + H+_H + H2O_H2O -> Ammonium_H4N + Xanthine_C5H4N4O2 in the cytosol. guanine deaminase (EC 3.5.4.3), no gene assigned.
- dCMP_C9H12N3O7P + H+_H + H2O_H2O <-> dUMP_C9H11N2O8P + Ammonium_H4N in the cytosol. _dCMP deaminase (EC 3.5.4.12), encoded by BPLAN_134. PMID 19880743.
- dUMP_C9H11N2O8P + H2O_H2O -> Deoxyuridine_C9H12N2O5 + Phosphate_HO4P in the cytosol. _5'-nucleotidase (dUMP) (EC 3.1.3.5), no gene assigned.
- ATP_C10H12N5O13P3 + Deoxyuridine_C9H12N2O5 -> ADP_C10H12N5O10P2 + dUMP_C9H11N2O8P + H+_H in the cytosol. deoxyuridine kinase (ATP:Deoxyuridine) (EC 2.7.1.145, 2.7.1.21), no gene assigned.
- ATP_C10H12N5O13P3 + UMP_C9H11N2O9P <-> ADP_C10H12N5O10P2 + UDP_C9H11N2O12P2 in the cytosol. UMP kinase (EC 2.7.4.14), encoded by (BPLAN_515) or (BPLAN_575). PMID 19880743.
- ATP_C10H12N5O13P3 + dUMP_C9H11N2O8P <-> ADP_C10H12N5O10P2 + dUDP_C9H11N2O11P2 in the cytosol. uridylate kinase (dUMP) (EC 2.7.4.13, 2.7.4.4, 2.7.4.9), encoded by BPLAN_515. PMID 19880743.
- Reduced thioredoxin_XH2 + UDP_C9H11N2O12P2 -> dUDP_C9H11N2O11P2 + H2O_H2O + Oxidized thioredoxin_X in the cytosol. ribonucleoside-diphosphate reductase (UDP) (EC 1.17.4.1), encoded by BPLAN_330 and BPLAN_p004. PMID 19880743.
- Adenine_C5H5N5 + H+_H + H2O_H2O -> Hypoxanthine_C5H4N4O + Ammonium_H4N in the cytosol. adenine deaminase (EC 3.5.4.2), no gene assigned. reaction also occures spontaneously - oxidative deaminination (MKA)
- CMP_C9H12N3O8P + H2O_H2O -> Cytosine_C4H5N3O + alpha-D-Ribose 5-phosphate_C5H9O8P in the cytosol. CMP nucleosidase (EC 3.2.2.10), no gene assigned.
- Cytosine_C4H5N3O + H+_H + H2O_H2O -> Ammonium_H4N + Uracil_C4H4N2O2 in the cytosol. Cytosine deaminase (EC 3.5.4.1), encoded by BPLAN_287. PMID 19880743.
- Cytidine_C9H13N3O5 + H+_H + H2O_H2O -> Ammonium_H4N + Uridine_C9H12N2O6 in the cytosol. cytidine deaminase (EC 3.5.4.5), encoded by BPLAN_144. PMID 19880743.
- GTP_C10H12N5O14P3 + Uridine_C9H12N2O6 -> GDP_C10H12N5O11P2 + H+_H + UMP_C9H11N2O9P in the cytosol. uridine kinase (GTP:Uridine) (EC 2.7.1.48), encoded by BPLAN_106. PMID 19880743.
- GDP_C10H12N5O11P2 + Reduced thioredoxin_XH2 -> dGDP_C10H12N5O10P2 + H2O_H2O + Oxidized thioredoxin_X in the cytosol. ribonucleoside-diphosphate reductase (GDP) (EC 1.17.4.1), encoded by BPLAN_330 and BPLAN_p004. PMID 19880743.
- Deoxyadenosine_C10H13N5O3 + H+_H + H2O_H2O -> Deoxyinosine_C10H12N4O4 + Ammonium_H4N in the cytosol. Deoxyadenosine deaminase (EC 3.5.4.4), no gene assigned.
- Deoxycytidine_C9H13N3O4 + H+_H + H2O_H2O -> Deoxyuridine_C9H12N2O5 + Ammonium_H4N in the cytosol. deoxycytidine deaminase (EC 3.5.4.14), encoded by BPLAN_144. PMID 19880743.
- dUTP_C9H11N2O14P3 + H2O_H2O -> dUMP_C9H11N2O8P + H+_H + Diphosphate_HO7P2 in the cytosol. dUTP diphosphatase (EC 3.6.1.23), encoded by (BPLAN_035) or (BPLAN_p001). PMID 19880743.
- dUMP_C9H11N2O8P + 5,10-Methylenetetrahydrofolate -> 7,8-Dihydrofolate + dTMP_C10H13N2O8P in the cytosol. thymidylate synthase (EC 2.1.1.45), encoded by BPLAN_141. PMID 19880743.
- H2O_H2O + Xanthosine 5'-phosphate_C10H11N4O9P -> Phosphate_HO4P + Xanthosine_C10H12N4O6 in the cytosol. _5'-nucleotidase (XMP) (EC 3.1.3.5), no gene assigned.
- Adenosine_C10H13N5O4 + Phosphate_HO4P <-> Adenine_C5H5N5 + alpha-D-Ribose 1-phosphate_C5H9O8P in the cytosol. purine-nucleoside phosphorylase (Adenosine) (EC 2.4.2.1), encoded by BPLAN_265. PMID 19880743.
- Guanosine_C10H13N5O5 + Phosphate_HO4P <-> Guanine_C5H5N5O + alpha-D-Ribose 1-phosphate_C5H9O8P in the cytosol. purine-nucleoside phosphorylase (Guanosine) (EC 2.4.2.1), encoded by BPLAN_265. PMID 19880743.
- Phosphate_HO4P + Xanthosine_C10H12N4O6 <-> alpha-D-Ribose 1-phosphate_C5H9O8P + Xanthine_C5H4N4O2 in the cytosol. purine-nucleoside phosphorylase (Xanthosine) (EC 2.4.2.1), encoded by BPLAN_265. PMID 19880743.
- H2O_H2O + IMP_C10H11N4O8P -> Inosine_C10H12N4O5 + Phosphate_HO4P in the cytosol. _5'-nucleotidase (IMP) (EC 3.1.3.5), no gene assigned.
- H2O_H2O + UMP_C9H11N2O9P -> Phosphate_HO4P + Uridine_C9H12N2O6 in the cytosol. _5'-nucleotidase (UMP) (EC 3.1.3.5), no gene assigned.
- dCMP_C9H12N3O7P + H2O_H2O -> Deoxycytidine_C9H13N3O4 + Phosphate_HO4P in the cytosol. _5'-nucleotidase (dCMP) (EC 3.1.3.5), no gene assigned.
- CMP_C9H12N3O8P + H2O_H2O -> Cytidine_C9H13N3O5 + Phosphate_HO4P in the cytosol. _5'-nucleotidase (CMP) (EC 3.1.3.5), no gene assigned.
- Cytidine_C9H13N3O5 + GTP_C10H12N5O14P3 -> CMP_C9H12N3O8P + GDP_C10H12N5O11P2 + H+_H in the cytosol. cytidine kinase (GTP) (EC 2.7.1.213, 2.7.1.48), encoded by BPLAN_106. PMID 19880743.
- dAMP_C10H12N5O6P + H2O_H2O -> Deoxyadenosine_C10H13N5O3 + Phosphate_HO4P in the cytosol. _5'-nucleotidase (dAMP) (EC 3.1.3.5), no gene assigned.
- AMP_C10H12N5O7P + H2O_H2O -> Adenosine_C10H13N5O4 + Phosphate_HO4P in the cytosol. _5'-nucleotidase (AMP) (EC 3.1.3.5), no gene assigned.
- dGMP_C10H12N5O7P + H2O_H2O -> Deoxyguanosine_C10H13N5O4 + Phosphate_HO4P in the cytosol. _5'-nucleotidase (dGMP) (EC 3.1.3.5), no gene assigned.
- GMP_C10H12N5O8P + H2O_H2O -> Guanosine_C10H13N5O5 + Phosphate_HO4P in the cytosol. _5'-nucleotidase (GMP) (EC 3.1.3.5), no gene assigned.
- dGTP_C10H12N5O13P3 + H2O_H2O -> dGMP_C10H12N5O7P + H+_H + Diphosphate_HO7P2 in the cytosol. Nucleoside triphosphate pyrophosphorylase (dgtp) (EC 3.6.1.-, 3.6.1.19, 3.6.1.9), encoded by BPLAN_237. PMID 19880743.
- GTP_C10H12N5O14P3 + H2O_H2O -> GMP_C10H12N5O8P + H+_H + Diphosphate_HO7P2 in the cytosol. Nucleoside triphosphate pyrophosphorylase (gtp) (EC 3.6.1.-, 3.6.1.8, 3.6.1.9), encoded by BPLAN_237. PMID 19880743.
- dCTP_C9H12N3O13P3 + H2O_H2O -> dCMP_C9H12N3O7P + H+_H + Diphosphate_HO7P2 in the cytosol. Nucleoside triphosphate pyrophosphorylase (dctp) (EC 3.6.1.12, 3.6.1.65, 3.6.1.9), encoded by BPLAN_237. PMID 19880743.
- CTP_C9H12N3O14P3 + H2O_H2O -> CMP_C9H12N3O8P + H+_H + Diphosphate_HO7P2 in the cytosol. Nucleoside triphosphate pyrophosphorylase (ctp) (EC 3.6.1.65, 3.6.1.8, 3.6.1.9), encoded by BPLAN_237. PMID 19880743.
- dATP_C10H12N5O12P3 + H2O_H2O -> dAMP_C10H12N5O6P + H+_H + Diphosphate_HO7P2 in the cytosol. Nucleoside triphosphate pyrophosphorylase (datp) (EC 3.6.1.19, 3.6.1.9), encoded by BPLAN_237. PMID 19880743.
- ATP_C10H12N5O13P3 + H2O_H2O -> AMP_C10H12N5O7P + H+_H + Diphosphate_HO7P2 in the cytosol. Nucleoside triphosphate pyrophosphorylase (atp) (EC 3.6.1.8, 3.6.1.9), encoded by BPLAN_237. PMID 19880743.
- dTTP_C10H13N2O14P3 + H2O_H2O -> dTMP_C10H13N2O8P + H+_H + Diphosphate_HO7P2 in the cytosol. Nucleoside triphosphate pyrophosphorylase (dttp) (EC 3.6.1.19, 3.6.1.9), encoded by BPLAN_237. PMID 19880743.
- H2O_H2O + UTP_C9H11N2O15P3 -> H+_H + Diphosphate_HO7P2 + UMP_C9H11N2O9P in the cytosol. Nucleoside triphosphate pyrophosphorylase (utp) (EC 3.6.1.8, 3.6.1.9), encoded by BPLAN_237. PMID 19880743.
- dGTP_C10H12N5O13P3 + H2O_H2O -> Deoxyguanosine_C10H13N5O4 + Diphosphate_HO7P2 in the cytosol. Nucleoside triphosphate tripolyhydrolase (EC 3.1.5.1), encoded by BPLAN_029. PMID 19880743.
- GTP_C10H12N5O14P3 + H2O_H2O -> Guanosine_C10H13N5O5 + Diphosphate_HO7P2 in the cytosol. Nucleoside triphosphate tripolyhydrolase (EC 3.1.5.1), encoded by BPLAN_029. PMID 19880743.
- CDP_C9H12N3O11P2 + Reduced thioredoxin_XH2 -> dCDP_C9H12N3O10P2 + H2O_H2O + Oxidized thioredoxin_X in the cytosol. ribonucleoside-diphosphate reductase (CDP) (EC 1.17.4.1), encoded by BPLAN_330 and BPLAN_p004. PMID 19880743.